Pathway: ubiquinone biosynthesis
Organism: Thioalkalivibrio sulfidiphilus (strain HL-EbGR7)

Class: Cofactor biosynthesis

Member: 3-octaprenyl-4-hydroxybenzoate carboxy-lyase, gene ubiD (Tgr7_0008), UniProt B8GSS8, EC 4.1.1.98
  a 4-hydroxy-3-(all-trans-polyprenyl)benzoate + H(+) = a 2-(all-trans-polyprenyl)phenol + CO2 [RHEA:41680]
  Cofactors: prenylated FMN, Mn(2+)
  Location: Cell membrane; Peripheral membrane protein
  Evidence for the pathway: by sequence model
